beta-D-Galactosyl-1,3-N-acetyl-D-galactosaminyl-R (cpd12605) in ModelSEED biochemistry

formula C14H24NO11R, charge 0, mass 383.0; SMILES *O[C@H]1O[C@H](CO)[C@H](O)[C@H](O[C@@H]2O[C@H](CO)[C@H](O)[C@H](O)[C@H]2O)[C@H]1NC(C)=O

Synonyms: Glycoprotein D-galactosyl-1,3-N-acetyl-D-galactosamine; T-Antigen; a beta-D-galactosyl-(1->3)-N-acetyl-alpha-D-galactosaminyl derivative; a type 3 histo-blood group antigen precursor disaccharide; beta-D-Gal-(1->3)-alpha-D-GalNAc-OR; beta-D-Galactosyl-(1->3)-N-acetyl-alpha-D-galactosaminyl-R; beta-D-Galactosyl-1,3-N-acetyl-alpha-D-galactosaminyl-R; beta-D-galactosyl-(1,3)-N-acetyl-alpha-D-galactosamine-R

KEGG C04750; MetaCyc beta-Gal-13-alpha-GalNac-R; ChEBI 133470

Formed in:
- N-Acetyl-alpha-D-galactosaminide + UDP-D-galactopyranose <=> UDP + H+ + beta-D-Galactosyl-1,3-N-acetyl-D-galactosaminyl-R (rxn46418)
- UDP-D-galactopyranose + an N-acetyl-alpha-D-galactosaminyl derivative <=> UDP + H+ + beta-D-Galactosyl-1,3-N-acetyl-D-galactosaminyl-R (rxn48998)
Consumed in:
- UDP-N-acetylglucosamine + beta-D-Galactosyl-1,3-N-acetyl-D-galactosaminyl-R <=> UDP + H+ + beta-D-Galactosyl-1,3-(N-acetyl-beta-D-glucosaminyl-1,6)-N-acetyl-D- galactosaminyl-R (rxn06731, EC 2.4.1.102)
- CMP-N-acetylneuraminate + beta-D-Galactosyl-1,3-N-acetyl-D-galactosaminyl-R <=> CMP + H+ + alpha-N-Acetylneuraminyl-2,3-beta-D-galactosyl-1,3-N-acetyl-alpha-D- galactosaminyl-R (rxn06740, EC 2.4.99.4)
- CMP-N-acetylneuraminate + beta-D-Galactosyl-1,3-N-acetyl-D-galactosaminyl-R <=> CMP + H+ + alpha-N-acetylneuraminyl-(2->3)-beta-D-galactosyl-(1->3)-N-acetyl-D-galactosaminyl-R (rxn44774, EC 2.4.99.4)
- beta-D-Galactosyl-1,3-N-acetyl-D-galactosaminyl-R + GDP-beta-L-fucose <=> GDP + H+ + Type-3-H-Antigen (rxn45896)
- CMP-N-acetylneuraminate + beta-D-Galactosyl-1,3-N-acetyl-D-galactosaminyl-R <=> CMP + H+ + beta-D-galactosyl-(1->3)-[(2->6)-N-acetyl-alpha-neuraminyl]-(N-acetyl-D-galactosaminyl)-R (rxn46193, EC 2.4.99.3)
- CMP-N-acetylneuraminate + beta-D-Galactosyl-1,3-N-acetyl-D-galactosaminyl-R <=> CMP + H+ + a beta-D-galactosyl-(1->3)-[N-acetyl-alpha-neuraminyl-(2->6)]-N-acetyl-alpha-D-galactosaminyl derivative (rxn48667)